Drug: Cicloprofen (USAN/INN)
KEGG drug D03489

Properties:
Formula: C16H14O2
Exact mass: 238.0994
Mol weight: 238.28

Efficacy:
Anti-inflammatory

Class:
Anti-inflammatory
DG01504  Nonsteroidal anti-inflammatory drug (NSAID)
DG01908  Anti-inflammatory drug, propionic acid derivative

Classification:
Drug groups > Anti-inflammatory > DG01504  Nonsteroidal anti-inflammatory drug (NSAID) > DG01908  Anti-inflammatory drug, propionic acid derivative

Cross-references:
CAS: 36950-96-6
PubChem: 17397625
LigandBox: D03489
J-GLOBAL: J19.780G
